Reaction: S-adenosyl-L-methionine:tricin 4'-O-methyltransferase
KEGG reaction R09678

[Equation]
S-Adenosyl-L-methionine + Tricin <=> S-Adenosyl-L-homocysteine + 3',4',5'-O-Trimethyltricetin

[Compounds]
S-Adenosyl-L-methionine (C00019, C15H22N6O5S)
S-Adenosyl-L-homocysteine (C00021, C14H20N6O5S)
Tricin (C10193, C17H14O7)
3',4',5'-O-Trimethyltricetin (C19807, C18H16O7)

[Substrate-product pairs]
S-Adenosyl-L-methionine / S-Adenosyl-L-homocysteine (RC00003)
Tricin / 3',4',5'-O-Trimethyltricetin (RC00392)

[Enzymes]
tricetin 3',4',5'-O-trimethyltransferase (EC 2.1.1.169)

[Comment]
the third step of three-step reaction (see R09679, R09612+R09613+R09678)

[Cross-references]
RHEA: 27504
